Organism: Homo sapiens

Regulation collected from pathway and interaction resources:
1. AR (Androgen receptor) regulates transcription of [this gene product] [HTRIdb; PMID 20610535]
2. FOXP3 (Forkhead box protein P3) regulates transcription of [this gene product] [HTRIdb; PMID 20554955]

Intercellular roles and location: intracellular, transmembrane, transmembrane predicted

Target: COA1
Identifier: Q9GZY4
Protein name: Cytochrome c oxidase assembly factor 1 homolog